# Ifnl3
Organism: Mus musculus
Protein name: Interferon lambda-3

Receptors in cell-cell communication lists:
Ifnlr1 (Interferon lambda receptor 1): listed by Cain 2020, OmniPath ligrecextra; stimulation; PMID 12469119, 28329704, 23331499, 17208301, 12974481, 20934432
Il10rb (Interleukin-10 receptor subunit beta): listed by Cain 2020, Yuzwa 2016
Ifnlr1+Il10rb: listed by CellChatDB v2; IFN-lII signalling; secreted signaling; PMID 28293236
Q8VHM7: listed by OmniPath ligrecextra; stimulation; PMID 12469119, 28329704, 23331499, 17208301, 12974481